SynGO synapse annotation of Rpl30
Organism: Mus musculus
Type: Gene Ontology causal activity model
Rationale: Suppl. Table S1 row 3388. Experimental description: "In-depth protein profiling of the postsynaptic density from mouse hippocampus using data-independent acquisition proteomics."

Annotated activities:
1. activity of Rpl30 [cell fractionation, mass spectrometry: PMID 25211037]
   occurs in: synapse (part of hippocampal formation) [PMID 25211037]

Gene products: Rpl30